EC 2.5.1.57: N-acylneuraminate-9-phosphate synthase

Other names: N-acetylneuraminate 9-phosphate lyase; N-acetylneuraminate 9-phosphate sialic acid 9-phosphate synthase; N-acetylneuraminate 9-phosphate synthetase; N-acylneuraminate-9-phosphate pyruvate-lyase (pyruvate-phosphorylating); sialic acid 9-phosphate synthetase
Class: Transferases (EC 2.-.-.-) > Transferring alkyl or aryl groups, other than methyl groups (EC 2.5.-.-) > Transferring alkyl or aryl groups, other than methyl groups (EC 2.5.1.-)
Reaction catalysed:
- an N-acyl-D-mannosamine 6-phosphate + phosphoenolpyruvate + H2O = an N-acylneuraminate 9-phosphate + phosphate
Rhea reactions: an N-acyl-D-mannosamine 6-phosphate + phosphoenolpyruvate + H2O = an N-acylneuraminate 9-phosphate + phosphate (RHEA:13421); aldehydo-N-acetyl-D-mannosamine 6-phosphate + phosphoenolpyruvate + H2O = N-acetylneuraminate 9-phosphate + phosphate (RHEA:80835)
Comments:
- Acts on N-glycoloyl and N-acetyl-derivatives.
- Formerly EC 4.1.3.20.

Swiss-Prot proteins (3 in 3 organisms):
- Drosophila melanogaster (Fruit fly): Nans (Q9VG74)
- Homo sapiens (Human): NANS (Q9NR45)
- Mus musculus (Mouse): Nans (Q99J77)
